SynGO synapse annotation of Madd
Organism: Mus musculus
Type: Gene Ontology causal activity model
Rationale: MADD/DENN was shown to function as KIF1 motor adapter. GTP-bound Rab3, which is a marker of synaptic vesicle transport vesicles (STVs), binds MADD which then allows KIF1-dependent transport of Rab3-STVs. Expression of a dominant negative MADD (death domain) blocks binding of Rab3-STVs to KIF1. Reduced Rab3-STVs in distal axons and a decrease in anterograde-moving Rab3-STVs in proximal axons were observed in neurons expressing dominant negative MADD/DENN or miRNA against MADD/DENN. Taken together, these results indicates that movement of STVs to presynaptic sites via KIF1 motors are dependent on MADD/DENN. 29/3/2017 Pim - Rab3A is a known SV protein and in this paper and PMID:7539720 considered as a marker of precursor synaptic vesicles (see discussion with expert in feedback section). Effects on Rab3A lcoalization are therefore annotated against transport of synaptic vesicles.. Experimental description: Tissue: mouse From Materials and Methods "Rab3 isoforms and DENN/MADD cDNA were amplified by PCR from RIKEN FANTOM mouse clones (Dnaform) and from KIAA0358 clone (Kazusa DNA Institute), respectively."

Annotated activities:
1. activity of Madd [PMID 18849981]
   part of: anterograde synaptic vesicle transport (occurs in hippocampal formation) [PMID 18849981]

Gene products: Madd